# PCDHA6
Organism: Homo sapiens
Protein name: Protocadherin alpha-6

Receptors in cell-cell communication lists:
ITGB1 (Integrin beta-1): listed by NicheNet v2
PCDHA6 (Protocadherin alpha-6): listed by CellChatDB v2; PCDH signalling; cell-cell contact; PMID 35253643, 32694982
PCDHGB1 (Protocadherin gamma-B1): listed by NicheNet v1; predicted